MNXR200009: reaction in the MetaNetX namespace

Reaction: an [HPr protein]-Npi-phospho-L-histidine (MNXM162243) [side 1] + xylitol (MNXM737068) [side 2] = an [HPr]-L-histidine (MNXM162244) [side 1] + xylitol 5-phosphate (MNXM4134) [side 1]
Mass and charge balanced. Transport between compartments.
EC numbers: 2.7.1

The same reaction in each source database:
- MetaCyc RXN-23376: an [HPr protein]-Npi-phospho-L-histidine [inside] + xylitol [outside] => xylitol 5-phosphate [inside] + an [HPr]-L-histidine [inside]
